MNXR168073: reaction in the MetaNetX namespace

Reaction: (2E)-decenoyl-[ACP] (MNXM1091250) + NADPH (MNXM738702) = decanoyl-[ACP] (MNXM1091251) + NADP(+) (MNXM5)
Not balanced or not checked.
Compounds:
- (2E)-decenoyl-[ACP] (MNXM1091250; rheaG:9639)
- NADPH (MNXM738702; chebi:57783), C21H26N7O17P3, charge -4, SMILES NC(=O)C1=CN([C@@H]2O[C@H](COP(=O)([O-])OP(=O)([O-])OC[C@H]3O[C@@H](N4C=NC5=C4N=CN=C5N)[C@H](OP(=O)([O-])[O-])[C@@H]3O)[C@@H](O)[C@H]2O)C=CC1
- decanoyl-[ACP] (MNXM1091251; rheaG:9640)
- NADP(+) (MNXM5; chebi:58349), C21H25N7O17P3, charge -3, SMILES NC(=O)C1=CC=C[N+]([C@@H]2O[C@H](COP(=O)([O-])OP(=O)([O-])OC[C@H]3O[C@@H](N4C=NC5=C4N=CN=C5N)[C@H](OP(=O)([O-])[O-])[C@@H]3O)[C@@H](O)[C@H]2O)=C1

The same reaction in each source database:
- Rhea 41864: (2E)-decenoyl-[ACP] + NADPH + H(+) = decanoyl-[ACP] + NADP(+)
